Enrofloxacin
Capra hircus, Comparative Toxicogenomics Database, MeSH D000077422

Interactions in context:
- ABCG2 protein binds to and results in increased transport of Enrofloxacin (PMID 23652544)
